Reaction: 3-[(3aS,4S,5R,7aS)-5-hydroxy-7a-methyl-1-oxo-octahydro-1H-indene-4-carboxylate (MNXM1093172) [side 1] = 3-[(3aS,4S,5R,7aS)-5-hydroxy-7a-methyl-1-oxo-octahydro-1H-indene-4-carboxylate (MNXM1093172) [side 2]
Mass and charge balanced. Transport between compartments.

The same reaction in each source database:
- BiGG: 3-[(3aS,4S,5R,7aS)-5-hydroxy-7a-methyl-1-oxo-octahydro-1H-indene-4-carboxylate [model boundary] = 3-[(3aS,4S,5R,7aS)-5-hydroxy-7a-methyl-1-oxo-octahydro-1H-indene-4-carboxylate [extracellular]
- BiGG: 3-[(3aS,4S,5R,7aS)-5-hydroxy-7a-methyl-1-oxo-octahydro-1H-indene-4-carboxylate [cytosol] = 3-[(3aS,4S,5R,7aS)-5-hydroxy-7a-methyl-1-oxo-octahydro-1H-indene-4-carboxylate [extracellular]

Names: EX hia; THIA Transport

Source identifiers: BiGG EX_hia_e, BiGG HIAt
MetaNetX MNXR156821
